ic_1306: Cysteine Metabolism
Organism: Escherichia coli CFT073
14 reactions and 25 genes.

- Cys Gly + H2O => L-Cysteine + Glycine in the cytosol. Alanyl aminopeptidase (cys-gly) (EC 3.4.11.2, 3.4.13.18, 3.4.11.23, 3.4.11.1, 3.4.13.-), encoded by C_RS01760 or C_RS05060 or C_RS25305 or C_RS14470.
- L-Cysteine + H2O => Hydrogen sulfide + Ammonium + Pyruvate in the cytosol. Cysteine Desulfhydrase (EC 4.4.1.28, 4.4.1.8, 4.4.1.1), encoded by C_RS21845 or C_RS17765.
- O-Acetyl-L-serine + Hydrogen sulfide => Acetate + L-Cysteine + H+ in the cytosol. Cysteine synthase (EC 2.5.1.47, 2.5.1.65), encoded by C_RS14010 or C_RS14040.
- D-Cysteine + H2O => Hydrogen sulfide + Ammonium + Pyruvate in the cytosol. D-cysteine desulfhydrase (EC 4.4.1.15), encoded by C_RS11055.
- 3-Sulfino-L-alanine + 2 H+ => L-Alanine + Sulfur dioxide in the cytosol. L-cysteine sulfinic acid desulfurase (EC 4.1.1.12, 4.4.1.1), encoded by C_RS16030.
- Hydrogen cyanide + Mercaptopyruvate => H+ + Pyruvate + Thiocyanate in the cytosol. 3-mercaptopyruvate sulfurtransferase (EC 2.8.1.2), encoded by C_RS14460.
- 2 Reduced glutathione + S-Sulfo-L-cysteine => L-Cysteine + Oxidized glutathione + H+ + Sulfite in the cytosol. S-sulfo-L-cysteine sulfite lyase, no gene assigned.
- 5 H+ + 3 NADPH + Sulfite => 3 H2O + Hydrogen sulfide + 3 NADP+ in the cytosol. Sulfite reductase (NADPH2) (EC 1.8.1.2), encoded by C_RS15785 and C_RS15790.
- ATP + GTP + H2O + Sulfate => Adenosine 5'-phosphosulfate + GDP + Phosphate + Diphosphate in the cytosol. Sulfate adenyltransferase (EC 2.7.7.4), encoded by C_RS15760 and C_RS15765.
- Adenosine 5'-phosphosulfate + ATP => ADP + H+ + 3'-Phosphoadenylyl sulfate in the cytosol. Adenylyl-sulfate kinase (EC 2.7.1.25), encoded by C_RS15755.
- 3'-Phosphoadenylyl sulfate + Reduced thioredoxin => 2 H+ + Adenosine 3',5'-bisphosphate + Sulfite + Oxidized thioredoxin in the cytosol. Phosphoadenylyl-sulfate reductase (thioredoxin) (EC 1.8.4.8), encoded by (C_RS15780 and C_RS14755) or (C_RS15780 and C_RS22185).
- H2O + Adenosine 3',5'-bisphosphate => AMP + Phosphate in the cytosol. 3',5'-bisphosphate nucleotidase (EC 3.1.3.7, 3.1.3.97), encoded by C_RS25090.
- Glutaredoxin (reduced) + 3'-Phosphoadenylyl sulfate => Glutaredoxin (oxidized) + 2 H+ + Adenosine 3',5'-bisphosphate + Sulfite in the cytosol. Phosphoadenylyl-sulfate reductase (glutaredoxin) (EC 1.8.4.8), encoded by (C_RS15780 and C_RS04640) or (C_RS15780 and C_RS06250) or (C_RS15780 and C_RS09670) or (C_RS15780 and C_RS20935).
- Acetyl-CoA + L-Serine <=> O-Acetyl-L-serine + CoA in the cytosol. Serine O-acetyltransferase (EC 2.3.1.30), encoded by C_RS20920.